A lipid-related gene of Macaca mulatta (LIPID MAPS Proteome Database).

KEGG pathways: Metabolic pathways; Steroid biosynthesis
GO function: farnesyl-diphosphate farnesyltransferase activity (IEA)
GO process: lipid biosynthetic process (IEA)
GO component: endoplasmic reticulum (IEA); integral component of membrane (IEA)
Domains: Farnesyl-diphosphate farnesyltransferase; Isoprenoid synthase domain; Squalene/phytoene synthase; Squalene/phytoene synthase, conserved site

Name of this entry: FDFT1, farnesyl-diphosphate farnesyltransferase 1 (Macaca mulatta).